ADP:sulfate adenylyltransferase
KEGG reaction R00530

Equation
ADP + Sulfate <=> Orthophosphate + Adenylyl sulfate

Compounds
- ADP (C00008, C10H15N5O10P2)
- Orthophosphate (C00009, H3PO4)
- Sulfate (C00059, H2SO4)
- Adenylyl sulfate (C00224, C10H14N5O10PS)

Substrate-product pairs
- Sulfate / Adenylyl sulfate (RC02809)

Pathways
- Sulfur metabolism (map00920)
- Metabolic pathways (map01100)
- Microbial metabolism in diverse environments (map01120)

Enzymes
- sulfate adenylyltransferase (ADP) (EC 2.7.7.5)

Orthologs
- sulfate adenylyltransferase (ADP) / ATP adenylyltransferase (APA1_2, K00988): budding yeast APA1, APA2
- sulfate adenylyltransferase (ADP) / adenylylsulfatase (HINT4, K22966): Arabidopsis HINT4

Cross-references
- RHEA: 16532
